Pathway figure: Regulated metabolic pathways
Paper: Transcriptomic and Metabolomic Investigation on Leaf Necrosis Induced by ZmWus2 Transient Overexpression in Nicotiana benthamiana. Xianwen Zhang, et al. Int J Mol Sci. 2023 Jul;24(13). PMC10342293, F7

Caption: Regulated metabolic pathways. (A) The phenylpropanoids biosynthesis pathway, (B) the steroid biosynthesis pathway, and (C) tryptophan metabolism coupled with its downstream auxin signaling pathway. These pathways were simplified based on the KEGG pathways, where solid lines represented direct reactions and dashed lines represented indirect reactions with multiple steps. The metabolites were shown in black font, while enzymes were depicted in blue font. DEMs associated with this pathway were presented using boxplots, showing their abundance changes following WUS transfection. The y-axis of the boxplot represents the log2-transformed relative abundance of the compounds. DEGs associated with this pathway were represented using a heatmap, showing their expression changes following WUS transfection. Blue indicated low expression, while red indicated high expression
